Folate metabolism in Xanthomonas oryzae
Subsystem of Konduru2020 - Genome-scale metabolic reconstruction and in silico analysis of rice leaf blight pathogen, Xanthomonas oryzae (BioModels MODEL1912100001), a genome-scale metabolic model of Xanthomonas oryzae. It holds 21 reactions and 23 genes.

1. GTP cyclohydrolase I, EC 3.5.4.16
   GTP + H2O -> 2-Amino-4-hydroxy-6-(erythro-1,2,3-trihydroxypropyl)dihydropteridine triphosphate + Formate + H+  (cytosol or cell or cytosol)
   Genes: XOO4600

2. Alkaline phosphatase  Dihydroneopterin, EC 3.1.3.1
   2-Amino-4-hydroxy-6-(erythro-1,2,3-trihydroxypropyl)dihydropteridine triphosphate + 3 H2O -> Dihydroneopterin + 2 H+ + 3 Phosphate  (cytosol or cell or cytosol)
   Genes: XOO3296 or XOO4554 or XOO4555

3. Dihydroneopterin aldolase, EC 4.1.2.25
   Dihydroneopterin -> 2-Amino-4-hydroxy-6-hydroxymethyl-7,8-dihydropteridine + Glycolaldehyde  (cytosol or cell or cytosol)
   Genes: XOO4124

4. 2-amino-4-hydroxy-6-hydroxymethyldihydropteridine diphosphokinase, EC 2.7.6.3
   2-Amino-4-hydroxy-6-hydroxymethyl-7,8-dihydropteridine + ATP -> 2-Amino-7,8-dihydro-4-hydroxy-6-(diphosphooxymethyl)pteridine + AMP  (cytosol or cell or cytosol)
   Genes: XOO2365 or XOO3933

5. AHHMDMT, EC 2.5.1.15
   2-Amino-7,8-dihydro-4-hydroxy-6-(diphosphooxymethyl)pteridine + 4-Aminobenzoate -> Dihydropteroate + H+ + Diphosphate  (cytosol or cell or cytosol)
   Note: BLASTp evidence

6. Dihydrofolate synthase, EC 6.3.2.12
   ATP + Dihydropteroate + L-Glutamate -> ADP + 7,8-Dihydrofolate + H+ + Phosphate  (cytosol or cell or cytosol)
   Genes: XOO3679

7. Dihydrofolate reductase, EC 1.5.1.3
   7,8-Dihydrofolate + H+ + NADPH <-> NADP+ + 5,6,7,8-Tetrahydrofolate  (cytosol or cell or cytosol)
   Genes: XOO3751

8. FTHFL, EC 6.3.4.3
   ATP + Formate + 5,6,7,8-Tetrahydrofolate <-> 10-Formyltetrahydrofolate + ADP + Phosphate  (cytosol or cell or cytosol)
   Genes: XOO2193

9. Methenyltetrahydrofolate cyclohydrolase, EC 3.5.4.9
   H2O + 5,10-Methenyltetrahydrofolate <-> 10-Formyltetrahydrofolate + H+  (cytosol or cell or cytosol)
   Genes: XOO2193

10. Methionyl-tRNA formyltransferase, EC 2.1.2.9
   10-Formyltetrahydrofolate + L-Methionyl-tRNA (Met) -> N-Formylmethionyl-tRNA + H+ + 5,6,7,8-Tetrahydrofolate  (cytosol or cell or cytosol)
   Genes: XOO0586

11. GHMT2, EC 2.1.2.1
   L-Serine + 5,6,7,8-Tetrahydrofolate <-> Glycine + H2O + 5,10-Methylenetetrahydrofolate  (cytosol or cell or cytosol)
   Genes: XOO3860

12. Methylenetetrahydrofolate dehydrogenase (NADP), EC 1.5.1.5
   5,10-Methylenetetrahydrofolate + NADP+ <-> 5,10-Methenyltetrahydrofolate + NADPH  (cytosol or cell or cytosol)
   Genes: XOO2193

13. FOMETR, EC 2.1.2.10
   H2O + 5,10-Methenyltetrahydrofolate -> 5-Formyltetrahydrofolate + H+  (cytosol or cell or cytosol)
   Genes: XOO1794

14. 5 formethyltetrahydrofolate cyclo ligase, EC 6.3.3.2
   5-Formyltetrahydrofolate + ATP -> ADP + 5,10-Methenyltetrahydrofolate + Phosphate  (cytosol or cell or cytosol)
   Genes: XOO1129

15. 5,10-methylenetetrahydrofolate reductase (NADH), EC 1.5.1.20
   2 H+ + 5,10-Methylenetetrahydrofolate + NADH <-> 5-Methyltetrahydrofolate + NAD+  (cytosol or cell or cytosol)
   Genes: XOO3810 or XOO4338

16. Methionine synthase, EC 2.1.1.13
   5-Methyltetrahydrofolate + L-Homocysteine -> H+ + L-Methionine + 5,6,7,8-Tetrahydrofolate  (cytosol or cell or cytosol)
   Genes: XOO2073 or XOO2074

17. Phosphoribosylglycinamide formyltransferase, EC 2.1.2.2
   10-Formyltetrahydrofolate + N1-(5-Phospho-D-ribosyl)glycinamide <-> N2-Formyl-N1-(5-phospho-D-ribosyl)glycinamide + H+ + 5,6,7,8-Tetrahydrofolate  (cytosol or cell or cytosol)
   Genes: XOO1294 or XOO3519

18. Phosphoribosylaminoimidazolecarboxamide formyltransferase, EC 2.1.2.3
   10-Formyltetrahydrofolate + 5-Amino-1-(5-Phospho-D-ribosyl)imidazole-4-carboxamide <-> 5-Formamido-1-(5-phospho-D-ribosyl)imidazole-4-carboxamide + 5,6,7,8-Tetrahydrofolate  (cytosol or cell or cytosol)
   Genes: XOO0539

19. 6-pyruvoyltetrahydropterin synthase, EC 4.2.3.12
   2-Amino-4-hydroxy-6-(erythro-1,2,3-trihydroxypropyl)dihydropteridine triphosphate -> 6-Pyruvoyl-5,6,7,8-tetrahydropterin + Inorganic triphosphate  (cytosol or cell or cytosol)
   Genes: XOO0769

20. CHGAT, EC 2.6.1.85
   chorismate + L-Glutamine -> 4-amino-4-deoxychorismate + L-Glutamate  (cytosol or cell or cytosol)
   Genes: XOO2784

21. ADCPL, EC 4.1.3.38
   4-amino-4-deoxychorismate -> 4-Aminobenzoate + H+ + Pyruvate  (cytosol or cell or cytosol)
   Note: Blastp evidence

Genes: XOO4600, XOO3296, XOO4554, XOO4555, XOO3751, XOO2193, XOO3860, XOO2073, XOO2074, XOO2784, XOO3679, XOO1794, XOO1129, XOO2365, XOO3933, XOO4124, XOO0586, XOO0769, XOO1294, XOO3519, XOO0539, XOO3810, XOO4338